Text mining of the figure suggests these Homo sapiens genes: VCAM1, VTN, CASR, IL11, CXCR4, CXCL12, GAS6, CDH1, CDH2

Caption: Stages of cancer cell colonisation of the bone. (A) Tumour cells are attracted to the high levels of chemoattractants in the bone marrow (red), such as Ca2+, CXCL12 (C–X–C motif chemokine ligand 12) and RANKL. In the endosteal niche, hematopoietic stem cells (HSC) and disseminated tumour cells (DTCs) competitively bind to osteoblasts through interactions between CXCR4/CXCL12 and Annexin II/Annexin II receptor. In addition, expression of E-cadherin on the DTC surface can form adherin junctions with N-cadherin expressing osteoblasts as well as form interactions between RANK and RANKL, the latter of which is secreted by osteoblasts and osteocytes. Furthermore, DTCs also express integrins which can interact with a number of factors in the bone marrow (VCAM-1, bone sialoprotein (BSP), osteopontin (OPN), victronectin); (B) Once in the bone marrow, DTCs compete with HSCs for the endosteal niche. DTCs are able to proliferate; although a majority of cells die or remain dormant. The local environment has a significant impact on the fate of these DTCs. Local levels of type I collagen and fibronectin have been demonstrated to repress dormancy. Dormant cells have been reported to be found in the vascular niche, in close proximity to capillaries and within regions rich in CXCL12 and E-selection. The vascular niche is able to secrete thrombospondin-1 (TSP1) and Notch-1, which are important for maintaining dormancy. Several studies also show TGFβ2, can play an important role in the maintenance of dormancy through MAPK signalling, while TGFβ1 secreted from neovascular tips is associated with tumour cell reactivation. Periostin can also be secreted by neovascular tips as well as Cancer Stem Cells (CSCs), leading to DTC reactivation. The endosteal (osteoblastic) niche can also maintain tumour cell dormancy through the secretion of GAS6 by osteoblasts and OPN and angiopoietin-1 by spindle-shaped N-cadherin+ osteoblasts (SNOs). To exit dormancy, osteoclasts are able to release stem cell signals, triggering the NFκB pathway. We also know that the release of Ca2+ from normal bone remodelling can bind to calcium sensing receptor (CaSR) to stimulate PTHrP, leading to tumour cell reactivation; (C) After DTCs are reactivated, they become proliferative and establish macrometastases. Bone matrix derived TGFβ, IGF, PDGF and BMP can promote tumour cell proliferation, as well as Cancer Associated Fibroblasts (CAFs) secreted CXCL12. Once macrometastases are established, the tumour can release factors that drive osteoclasts (M-CSF, TNFα, IL-11 and IL-8) to induce osteolytic lesions through the stimulation of RANKL. Tumour cells have also been shown to release miRNAs that stimulate osteogenesis through the down-regulation of DKK-1 and SOST-1. Finally, association of tumour cells with the endosteal niche has been associated with tumour cell growth.
Paper: Cancer Cell Colonisation in the Bone Microenvironment. Casina Kan, et al. Int J Mol Sci. 2016 Oct;17(10):1674. PMC5085707, F1
Pathway figure: Stages of cancer cell colonisation of the bone
